Impact of exogenous MeJA fumigation at breaker stage on the metabolism of six key volatiles in the red ‘FL 47’ tomato
Exogenous MeJA modulates postharvest tomato aroma by suppressing JAs-ethylene signaling crosstalk. Xuehui Li, et al. Front Plant Sci. 2025 Dec 01;16(NA). PMC12703787, F1

Impact of exogenous MeJA fumigation at breaker stage on the metabolism of six key volatiles in the red ‘FL 47’ tomato. (a) Fatty acid-derive volatile (1-penten-3-one). 1-penten-3-one is derived from linoleic and linolenic acids by the actions of SlLOXC (Shen et al., 2014). (b) Apocarotenoid volatiles (6-methyl-5-hepten-2-one and geranyl acetone). 6-methyl-5-hepten-2-one and geranyl acetone come from trans-lycopene and phytoene (or phytofluene), respectively, by the actions of SlCCD1A/B (Jia et al., 2023); and SlPSY1 is the key enzyme responsible for carotenoid biosynthesis (Wang et al., 2016). (c) Amino acid-derived volatiles (2-methyl butanal and 3-methyl butanal/ol). The formation of 2-methyl butanal and 3-methyl butanal/ol, which were derived from (iso)leucine, was initiated by SlBCAT1 (Klee, 2010; Maloney et al., 2010). ‘FL 47’ tomato at breaker stage were treated with MeJA or H2O (control) for 24 h prior to ripening at 20°C; fruit were sampled at the same time when the control and MeJA-treated fruits turned red. The expression level of each gene in the control fruit was set as 1.0 based on qRT-PCR result. Data represent means ± standard deviation (SD) from three biological replicates; and significant differences (*p < 0.05; **p < 0.01) were determined via one-way ANOVA followed by Tukey’s HSD post-hoc test. The metabolic pathways of six key volatiles were drawn based on previous reports (Chen et al., 2009; Jia et al., 2023; Kachanovsky et al., 2012; Klee, 2010; Kössler et al., 2021; Maloney et al., 2010; Rambla et al., 2013; Wang et al., 2016). Abbreviations: ACCase, acetyl-CoA carboxylase; ACP, acyl carrier protein; ADH, alcohol dehydrogenase; CRTISO, carotenoid cis-trans isomerase; CS,chorismate synthase; DAHPS, 3-deoxy-d-arabino-heptulosonate-7-phosphate synthase; DHQD, 3-dehydroquinate dehydratase; DHQS, 3-dehydroquinate synthase; EDS5, enhanced disease susceptibility 5; EPS1, enhanced pseudomonas susceptibility 1; EPSPS, 5-enolpyruvylshikimate-3-phosphate synthase; FAS, fatty acid synthase; ICS, isochorismate synthase; LCYB, lycopene β-cyclase; PAL, phenylalanine ammonia-lyase; PBS3, avrPphB susceptible 3; PDH, pyruvate dehydrogenase; PDS, phytoene desaturase; PK, pyruvate kinase; SAD, stearoyl-acyl carrier protein Δ 9 desaturase; SDH, shikimate-5-dehydrogenase; ZDS, ζ-carotene desaturase; ZISO, ζ-carotene isomerase
